DYNLL2
Organism: Homo sapiens
Identifier: Q96FJ2
Protein name: Dynein light chain 2, cytoplasmic

Regulation collected from pathway and interaction resources:
- MAPK8 (Mitogen-activated protein kinase 8) activates DYNLL2 [ACSN, Wang; PMID 12591950]
- Binding partners, no direction known: DLGAP1 [HINT, HPRD, Lit-BM-17; PMID 10844022, 11122378]; DNAL4 [HINT, HPRD, IntAct, SPIKE; PMID 33961781, 16189514, 25416956, 31515488]; DYNC1I1 [HINT, HPRD, IntAct, SPIKE; PMID 33961781, 16189514]; DYNLL1 [HINT, IntAct, SPIKE; PMID 17353931, 33961781, 35271311, 17145710]; EWSR1 [HPRD, SPIKE; PMID 16189514, 16713569]; FAM117B [HINT, HuRI, IntAct; PMID 33961781, 35271311, 32296183]; GPHN [HINT, HPRD; PMID 33961781, 35271311, 12097491]; GPRIN2 [HPRD, SPIKE; PMID 16189514]; HMBOX1 [HINT, IntAct; PMID 33961781, 25416956, 31515488]; HOMER3 [HINT, HPRD, HuRI, IntAct, SPIKE; PMID 33961781, 16189514, 32296183]; KANK2 [HINT, HuRI, IntAct; PMID 33961781, 35271311, 32296183]; MYO5A [HINT, HPRD, LMPID, Lit-BM-17; PMID 10844022, 25312846, 35271311, 17029413, 20889982, 11546872]; NEK9 [HINT, LMPID; PMID 33961781, 35271311, 21533121]; SECISBP2L [HINT, IntAct; PMID 33961781, 25416956]; THAP10 [HPRD, SPIKE; PMID 16189514]; TLK1 [HINT, HuRI, IntAct; PMID 32707033, 33961781, 35271311, 32296183]; TRPS1 [HINT, LMPID; PMID 33961781, 35271311, 21533121]; XIAP [HINT, HPRD, IntAct, SPIKE; PMID 33961781, 35271311, 16189514, 31515488]

Intercellular roles and location: intracellular